Reaction: H+ + NADPH + D-Lactaldehyde <-> NADP+ + 1,2-Propanediol (SABIO-RK)

Canis familiaris: trans-1,2-dihydrobenzene-1,2-diol dehydrogenase (EC 1.3.1.20), DHDH (Q9TV68). Source: Purification and characterization of dimeric dihydrodiol dehydrogenase from dog liver (PMID 7852295).
  - D-Lactaldehyde + H+ + NADPH => 1,2-Propanediol + NADP+; tissue liver; rate law Michaelis-Menten; pH 7.5, 25 °C; concentration(NADPH) 0.0001 M, Km(D-Lactaldehyde) 0.0011 M, Vmax/Km(D-Lactaldehyde) 0.04667 l g^-1 s^-1, Vmax 5.033e-05 mol s^-1 g^-1
Homo sapiens: alcohol dehydrogenase (NADP+) (EC 1.1.1.2), AKR1A1 (P14550). Source: Reduction of trioses by NADPH-dependent aldo-keto reductases. Aldose reductase, methylglyoxal, and diabetic complications (PMID 1537826).
  - H+ + NADPH + D-Lactaldehyde => 1,2-Propanediol + NADP+; tissue placenta; rate law Michaelis-Menten; pH 7, 25 °C; Km(D-Lactaldehyde) 0.0008 M, kcat/Km(D-Lactaldehyde) 1.067e+04 M^-1 s^-1, kcat 8.467 s^-1, concentration(NADPH) 0.0001 M
Homo sapiens: aldehyde reductase (EC 1.1.1.21), AKR1B1 (P15121). Source: Reduction of trioses by NADPH-dependent aldo-keto reductases. Aldose reductase, methylglyoxal, and diabetic complications (PMID 1537826).
  - H+ + NADPH + D-Lactaldehyde => 1,2-Propanediol + NADP+; tissue placenta; rate law Michaelis-Menten; pH 7, 25 °C; kcat 1.25 s^-1, concentration(NADPH) 0.0001 M, kcat/Km(D-Lactaldehyde) 1.583e+04 M^-1 s^-1, Km(D-Lactaldehyde) 7.9e-05 M
  - H+ + D-Lactaldehyde + NADPH => NADP+ + 1,2-Propanediol; tissue placenta; rate law Michaelis-Menten; pH 7, 25 °C; kcat 0.95 s^-1, Km(D-Lactaldehyde) 8.8e-05 M, kcat/Km(D-Lactaldehyde) 1.083e+04 M^-1 s^-1, concentration(NADPH) 0.0001 M
Sus scrofa: alcohol dehydrogenase (NADP+) (EC 1.1.1.2), AKR1A1 (P50578). Source: The purification and properties of an NADPH-linked aldehyde reductase from pig brain (PMID 4145890).
  - NADPH + D-Lactaldehyde + H+ => 1,2-Propanediol + NADP+; tissue brain; rate law Substrate inhibition; pH 7.2, 30 °C; Km(D-Lactaldehyde) 0.0037 M, Km(NADPH) 2.1e-06 M, concentration(NADPH) 0 to 0.00015 M, concentration(D-Lactaldehyde) 0 to 0.01 M
  - NADP+ + 1,2-Propanediol => H+ + NADPH + D-Lactaldehyde; tissue brain; pH 9.8, 30 °C; concentration(NADP+) 0.0004 M, Km(1,2-Propanediol) 3 M